Pathway figure: Example of a pathway reconstruction experiment
Paper: The future of pancreatology: how to go where we have never been before. Raul Urrutia. Am J Surg. ;194(4 0):S153-S157. PMC3762983, F2
Possible Homo sapiens genes, matched automatically to the figure's text: BMP5, BMP15, BMP10, SMAD4, SMAD3, TGFBR2, SMAD2

Caption: Example of a pathway reconstruction experiment. KLF11 targets in Panc1 cells were identified using pathway-specific arrays. Subsequently, a pathway was reconstructed using software that processes the data using semantic algorithms to search for available knowledge in literature databases (Pathway Assist; http://www.stratagene.com). The pathway depicted show interactions among proteins from a subset of proteins involved in transforming growth factor-β signaling.
